# PPARD protein (gene PPARD, UniProt A4IFL4, BMDBP02513)

Organism: Bos taurus
Type: enzyme
General function: Involved in protein binding

## Associated metabolites
Zinc